Pathway figure: Mechanism of the Shunaoxin pill for preventing cognitive impairment in type 2 diabetes mellitus
Paper: Potential mechanism of the Shunaoxin pill for preventing cognitive impairment in type 2 diabetes mellitus. Yuejie Guo, et al. Front Neurol. 2022;13:977953. PMC9633951, F6

Caption: Enrichment analysis. (A) KEGG enrichment analysis bubble diagram. (B) Neuroactive ligand-receptor interaction signaling pathway.
